Reaction: octadecanoyl-CoA + 1-octadecanoyl-sn-glycero-3-phosphate = CoA + 1,2-dioctadecanoyl-sn-glycerol 3-phosphate
Not balanced or not checked.
Compounds:
- octadecanoyl-CoA (MNXM1104352; chebi:57394), C39H66N7O17P3S, charge -4, SMILES CCCCCCCCCCCCCCCCCC(=O)SCCNC(=O)CCNC(=O)[C@H](O)C(C)(C)COP(=O)([O-])OP(=O)([O-])OC[C@H]1O[C@@H](N2C=NC3=C2N=CN=C3N)[C@H](O)[C@@H]1OP(=O)([O-])[O-]
- 1-octadecanoyl-sn-glycero-3-phosphate (MNXM734212; chebi:74565), C21H41O7P, charge -2, SMILES CCCCCCCCCCCCCCCCCC(=O)OC[C@@H](O)COP(=O)([O-])[O-]
- CoA (MNXM727276; chebi:57287), C21H32N7O16P3S, charge -4, SMILES CC(C)(COP(=O)([O-])OP(=O)([O-])OC[C@H]1O[C@@H](N2C=NC3=C2N=CN=C3N)[C@H](O)[C@@H]1OP(=O)([O-])[O-])[C@@H](O)C(=O)NCCC(=O)NCCS
- 1,2-dioctadecanoyl-sn-glycerol 3-phosphate (MNXM737491; seedM:cpd15526)

The same reaction in each source database:
- ModelSEED: H+ + strcoa + 1-octadecanoyl-sn-glycerol 3-phosphate = CoA + 1,2-dioctadecanoyl-sn-glycerol 3-phosphate

Names: stearoyl-1-acylglycerol-3-phosphate O-acyltransferase; 1-acylglycerol-3-phosphate O-acyltransferase
EC numbers: 2.3.1.51 (1-acylglycerol-3-phosphate O-acyltransferase)
Source identifiers: ModelSEED rxn10213
MetaNetX MNXR136209
